Variant: AMT deficiency
KEGG variant 275v1, Homo sapiens
Type: Loss of function
Gene: AMT  aminomethyltransferase

## Variations
- mutations; OmimVar: 238310

## Networks
- Glycine, serine and arginine metabolism (nt06033)

## Diseases
- Nonketotic hyperglycinemia (H00191)

## References
- Toone JR et al. Biochemical and molecular investigations of patients with nonketotic hyperglycinemia. Mol Genet Metab 70:116-21 (2000) doi:10.1006/mgme.2000.3000
